NADP-specific glutamate dehydrogenase 1 (NADP-dependent glutamate dehydrogenase, GDH1, UniProt P07262)

Organism: Saccharomyces cerevisiae S288C
EC: 1.4.1.4

Reactions catalysed:
Ammonia + Oxoglutaric acid + Hydrogen Ion + NADPH => L-Glutamic acid + Water + NADP